Pathway: AMP biosynthesis via de novo pathway
Organism: Synechocystis sp. (strain ATCC 27184 / PCC 6803 / Kazusa)

Class: Purine metabolism

Sub-pathway: AMP from IMP
Step 1 of 2: Adenylosuccinate synthetase, gene purA (sll1823), UniProt P73290, EC 6.3.4.4
  IMP + L-aspartate + GTP = N(6)-(1,2-dicarboxyethyl)-AMP + GDP + phosphate + 2 H(+) [RHEA:15753]
  Cofactors: Mg(2+)
  Location: Cytoplasm
  Function: Plays an important role in the de novo pathway of purine nucleotide biosynthesis. Catalyzes the first committed step in the biosynthesis of AMP from IMP.
  Evidence for the pathway: by sequence model
Step 2 of 2: Adenylosuccinate lyase, gene purB (sll0421), UniProt P74384, EC 4.3.2.2
  N(6)-(1,2-dicarboxyethyl)-AMP => fumarate + AMP [RHEA:16853]
  (2S)-2-[5-amino-1-(5-phospho-beta-D-ribosyl)imidazole-4-carboxamido]succinate => 5-amino-1-(5-phospho-beta-D-ribosyl)imidazole-4-carboxamide + fumarate [RHEA:23920]
  Function: Catalyzes two reactions in de novo purine nucleotide biosynthesis. Catalyzes the breakdown of 5-aminoimidazole- (N-succinylocarboxamide) ribotide (SAICAR or 2-[5-amino-1-(5-phospho-beta-D-ribosyl)imidazole-4-carboxamido]succinate) to 5-aminoimidazole-4-carboxamide ribotide (AICAR or 5-amino-1-(5-phospho-beta-D-ribosyl)imidazole-4-carboxamide) and fumarate, and of adenylosuccinate (ADS or N(6)-(1,2-dicarboxyethyl)-AMP) to adenosine monophosphate (AMP) and fumarate.
